Possible Homo sapiens genes, matched automatically to the figure's text: FAS, CD14, DAO, TAB2, DAXX, TH, MKKS, MPI, EPX, MAX

Caption: MAPK signaling pathway is the significant pathway of the source genes (red background) of DECRs in CSCC. CSCC = cervical squamous cell carcinoma, DECRs = differentially expressed circular RNAs.
Paper: The profile analysis of circular RNAs in cervical cancer. Jinbing Huang, et al. Medicine (Baltimore). 2021 Oct 1;100(39):e27404. PMC8483823, F4
Pathway figure: Profile analysis of circular RNAs in cervical cancer
